MNXR167720: reaction in the MetaNetX namespace

Reaction: a 1,2-diacyl-sn-glycerol (MNXM1108364) + a 1-acyl-sn-glycerol (MNXM733606) = a triacyl-sn-glycerol (MNXM732993) + glycerol (MNXM89612)
Not balanced or not checked.
Compounds:
- a 1,2-diacyl-sn-glycerol (MNXM1108364; chebi:17815), C5H6O5*2, charge 0, SMILES [*]C(=O)OC[C@H](CO)OC([*])=O
- a 1-acyl-sn-glycerol (MNXM733606; chebi:64683), C4H7O4*, charge 0, SMILES [*]C(=O)OC[C@@H](O)CO
- a triacyl-sn-glycerol (MNXM732993; chebi:64615), C6H5O6*3, charge 0, SMILES [*]C(=O)OCC(COC([*])=O)OC([*])=O
- glycerol (MNXM89612; chebi:17754), C3H8O3, charge 0, SMILES OCC(O)CO

The same reaction in each source database:
- Rhea 39855: a 1-acyl-sn-glycerol + a 1,2-diacyl-sn-glycerol = a triacyl-sn-glycerol + glycerol
